Olfr770 (MGI:MGI:3030604)
Organism: Mus musculus
Type: Gene Ontology causal activity model

Annotated activities:
- Or6c201 acts causally upstream of or within sensory perception of smell [PMID 14611657]
- Or6c201 acts causally upstream of or within G protein-coupled receptor signaling pathway [PMID 14611657]
- Or6c201 has olfactory receptor activity [PMID 14611657]
Other statements:
- Or6c201 (located in membrane) [PMID 14611657]